Pathway figure: Model for CR-induced optimization of acetyl-CoA production during the diauxic shift to extend yeast CLS
Paper: Caloric Restriction Extends Yeast Chronological Life Span by Optimizing the Snf1 (AMPK) Signaling Pathway. Margaret B. Wierman, et al. Mol Cell Biol. 2017 Jul 1;37(13):e00562-16. PMC5472825, F7

Caption: Model for CR-induced optimization of acetyl-CoA production during the diauxic shift to extend yeast CLS. CR maximizes Snf1 T210 phosphorylation in part by maintaining elevated ADP levels. Snf1 activates Cat8 and Adr1 transcription factors, which turn on multiple genes, including the acetyl-CoA synthetase gene ACS1. CR also maintains high ACS2 expression during the diauxic shift but independently of Cat8/Adr1. Elevated nucleocytoplasmic acetyl-CoA promotes histone acetyltransferase activity of the SAGA transcriptional coactivator complex, which amplifies expression of ACS1 and a subset of other Cat8/Adr1 target genes, resulting in a positive-feedback loop that drives sufficient acetyl-CoA production. Carbon skeletons are shunted through the glyoxylate cycle and gluconeogenesis pathway, supporting biomass formation during the early stages of the diauxic shift and storage of carbohydrates for extended cell survival. The full TCA cycle and respiration become more important later. Circles indicate proteins, and italics indicate genes. Red indicates components upregulated or enriched by CR (compared to NR) during or after the diauxic shift.
